Integrated schematic of CAF-mediated resistance and metastasis in HCC
Integrative bibliometrics and spatial transcriptomics identify CAF-associated genes and immune niches in hepatocellular carcinoma. Cheng-Li Ma, et al. Discov Oncol. 2026 Dec;17(NA). PMC13103047, F8

Integrated schematic of CAF-mediated resistance and metastasis in HCC.CAFs originate from multiple sources (e.g., hepatic stellate cells, MSCs) and are activated by tumor-derived exosomes or hypoxia. They modulate tumor stemness, immune escape, and angiogenesis via key signaling pathways (TGF-β, IL-6/STAT3, VEGFA). CAFs also promote lung colonization by reprogramming distant fibroblasts into pro-metastatic CAFs. Potential therapeutic strategies include sorafenib, lenvatinib, NT157, and LACH/PNA nanoplatforms

Text mining of the figure suggests these Homo sapiens genes: SPP1, CLEC3B, AHSG
